MNXR180025: R06926_c

Reaction: NADH + ADP + 2-methylnaphthalene + O2 = (2-naphthyl)methanol + NAD(+) + H2O
Not balanced or not checked.
Compounds:
- NADH (MNXM10; chebi:57945), C21H27N7O14P2, charge -2, SMILES NC(=O)C1=CN([C@@H]2O[C@H](COP(=O)([O-])OP(=O)([O-])OC[C@H]3O[C@@H](N4C=NC5=C4N=CN=C5N)[C@H](O)[C@@H]3O)[C@@H](O)[C@H]2O)C=CC1
- ADP (MNXM40333; chebi:456216), C10H12N5O10P2, charge -3, SMILES NC1=NC=NC2=C1N=CN2[C@@H]1O[C@H](COP(=O)([O-])OP(=O)([O-])[O-])[C@@H](O)[C@H]1O
- 2-methylnaphthalene (MNXM5477; chebi:50720), C11H10, charge 0, SMILES CC1=CC2=CC=CC=C2C=C1
- O2 (MNXM735438; chebi:15379), O2, charge 0, SMILES O=O
- (2-naphthyl)methanol (MNXM4910; chebi:27615), C11H10O, charge 0, SMILES OCC1=CC2=CC=CC=C2C=C1
- NAD(+) (MNXM8; chebi:57540), C21H26N7O14P2, charge -1, SMILES NC(=O)C1=CC=C[N+]([C@@H]2O[C@H](COP(=O)([O-])OP(=O)([O-])OC[C@H]3O[C@@H](N4C=NC5=C4N=CN=C5N)[C@H](O)[C@@H]3O)[C@@H](O)[C@H]2O)=C1
- H2O (WATER; mnx:WATER), H2O, charge 0, SMILES [H]O[H]
EC numbers: 1.14.13.-

The same reaction in each source database:
- ModelSEED rxn31719 (R06926_c): NADH + O2 + ADP + 2-Methylnaphthalene = H2O + NAD + (2-Naphthyl)methanol
